1-deoxy-D-xylulose 5-phosphate biosynthesis in Francisella tularensis subsp. tularensis (strain WY96-3418)

Class: Metabolic intermediate biosynthesis

Sub-pathway: 1-deoxy-D-xylulose 5-phosphate from D-glyceraldehyde 3-phosphate and pyruvate
Step 1 of 1: 1-deoxy-D-xylulose-5-phosphate synthase, gene dxs (FTW_0925), UniProt A4IXW5, EC 2.2.1.7
  D-glyceraldehyde 3-phosphate + pyruvate + H(+) = 1-deoxy-D-xylulose 5-phosphate + CO2 [RHEA:12605]
  Cofactors: Mg(2+), thiamine diphosphate
  Function: Catalyzes the acyloin condensation reaction between C atoms 2 and 3 of pyruvate and glyceraldehyde 3-phosphate to yield 1-deoxy-D-xylulose-5-phosphate (DXP).
  Evidence for the pathway: by sequence model
